Organism: Homo sapiens

Regulation collected from pathway and interaction resources:
- Signalling regulators without a cited paper, each activates [this gene product]: CCNT1, CCNT2, CDK9 [Wang]
- FOXP3 (Forkhead box protein P3) regulates transcription of [this gene product] [HTRIdb; PMID 20554955]
- Binding partners, no direction known: ANXA5 [HPRD, SPIKE; PMID 16169070]; SUPT5H [BioGRID, DIP, HINT, HPRD, IntAct, Lit-BM-17, SPIKE; PMID 19860741, 17404243, 26789250, 10075709, 12653964, 25502805, 26496610, 28892040, 30135578, 30135580, 30217970, 32541898, 34265249, 35271311, 35709268, 36869814, 37369200, 38401543, 10454543, 25416956, 27107012, 31515488, 12718890]

Intercellular roles and location: intracellular

Target: SUPT4H1
Identifier: P63272
Protein name: Transcription elongation factor SPT4